Reaction: formaldehyde + NADP(+) + nordazepam + H2O = H(+) + diazepam + O2 + NADPH
Mass and charge balanced.

The same reaction in each source database:
- BiGG: Formaldehyde + H2O H2O + Nicotinamide adenine dinucleotide phosphate + Nordazepam = H+ + Nicotinamide adenine dinucleotide phosphate - reduced + O2 O2 + Diazepam
- VMH: O2 + h + Nicotinamide adenine dinucleotide phosphate - reduced + Diazepam => Water + Nicotinamide adenine dinucleotide phosphate + formaldehyde + Nordazepam

Names: RE2474

Source identifiers: BiGG RE2474C, VMH RE2474C, VMH RE2474R
MetaNetX MNXR103683
